EC 2.1.2.2, phosphoribosylglycinamide formyltransferase (SABIO-RK enzyme)
Other names: 10-formyltetrahydrofolate:5'-phosphoribosylglycinamide N-formyltransferase; 2-amino-N-ribosylacetamide 5'-phosphate transformylase; GAR formyltransferase; GAR transformylase; glycinamide ribonucleotide transformylase; GAR TFase; 5,10-methenyltetrahydrofolate:2-amino-N-ribosylacetamide ribonucleotide transformylase
Class: Transferases > Transferring one-carbon groups > Hydroxymethyl-, formyl- and related transferases

Reactions measured:
- 10-Formyltetrahydrofolate + 5'-Phosphoribosylglycinamide <-> 5,6,7,8-Tetrahydrofolate + 5'-Phosphoribosyl-N-formylglycinamide
- H2O + 5,10-Methenyltetrahydrofolate + 5'-Phosphoribosylglycinamide <-> 5,6,7,8-Tetrahydrofolate + 5'-Phosphoribosyl-N-formylglycinamide
- 5'-Phosphoribosylglycinamide + 10-Formyl-5,8-dideazafolate <-> 5'-Phosphoribosyl-N-formylglycinamide + 5,8-Dideazafolate
- 5'-Phosphoribosylglycinamide + 10-Formyl-5,8-dideazafolate hexaglutamate <-> 5'-Phosphoribosyl-N-formylglycinamide + 5,8-Dideazafolate hexaglutamate
- 5'-Phosphoribosylglycinamide + 10-Formylfolate <-> 5'-Phosphoribosyl-N-formylglycinamide + Folate
- 5'-Phosphoribosylglycinamide + 10-Formyl-5-deazafolate <-> 5'-Phosphoribosyl-N-formylglycinamide + 5-Deazafolate
- 5'-Phosphoribosylglycinamide + 10-Formyl-8-deazafolate <-> 5'-Phosphoribosyl-N-formylglycinamide + 8-Deazafolate
- 10-Formyl-5,8-dideazafolate + Carbocyclic glycinamide ribonucleotide <-> 5,8-Dideazafolate + N-Formyl carbocyclic glycinamide ribonucleotide